STV1 (SGD:S000004658)
Organism: Saccharomyces cerevisiae S288C
Type: Gene Ontology causal activity model

Annotated activities:
- STV1 acts in vacuolar acidification [genetic interaction: PMID 11278748]
- STV1 has phosphatidylinositol-4-phosphate binding [mutant phenotype: PMID 28720663]
Other statements:
- STV1 (contributes to proton-transporting ATPase activity, rotational mechanism) [genetic interaction: PMID 7514599]
- STV1 (located in Golgi apparatus) [direct assay: PMID 11948198]
- STV1 (located in late endosome) [direct assay: PMID 11592965]
- STV1 (part of vacuolar proton-transporting V-type ATPase, V0 domain) [direct assay: PMID 7514599]